Organism: Bacillus subtilis 168
Source: SubtiWiki

Genes in order:
1. metN (BSU_32750): methionine ABC transporter (ATP-binding protein)
2. metP (BSU_32740): methionine ABC transporter, permease
3. metQ (BSU_32730): methionine ABC transporter (binding lipoprotein)

Transcription termination/ antitermination: S-box
Activated by: codY

Operon: metN to metQ operon
